HMGA2: innate immunity interactions
Curated in InnateDB. Organism: Homo sapiens.

BCL2A1 interacts with HMGA2 (physical association; BCL2A1 dna). unspecified method, PMID 12665576; chromatin immunoprecipitation assays, T cell, T-lymphocyte cell line, PMID 12665576
HMGA2 physically interacts with NFKB1 (physical interaction). gst pull down, PMID 12693954; pull down, PMID 12693954; far western blotting, PMID 12693954
HMGA2 physically interacts with RELA (physical interaction). gst pull down, PMID 12693954; pull down, PMID 12693954